A KEGG ortholog group

Functional classification:
KEGG Orthology (KO) > Brite Hierarchies > Protein families: genetic information processing > Ubiquitin system
Enzymes > 2. Transferases > 2.3  Acyltransferases > 2.3.2  Aminoacyltransferases > 2.3.2.27  RING-type E3 ubiquitin transferase
Ubiquitin system > Ubiquitin ligases (E3) > Single Ring-finger type E3 > ATL proteins

Name of this ortholog: E3 ubiquitin-protein ligase ATL6/9/15/31/42/55
KEGG ortholog K10664
Symbol: ATL6S
EC: 2.3.2.27

Genes in model organisms:
Arabidopsis thaliana (thale cress): ATL15, AT1G35330, AT1G72200, AT1G72220, AT2G20030, AT2G27940, AT2G34990, ATL9, ATL6, AT4G09110, AT4G09120, AT4G09130, AT4G28890, AT4G40070, RING1, CNI1
Oryza sativa japonica (Japanese rice): 107275312, 107277709, 107278393, 4329732, 4330793, OJ1217B09.7, 4339820, 4340502, 4345870, 9269620

References:
Stone SL et al. Functional analysis of the RING-type ubiquitin ligase family of Arabidopsis. Plant Physiol 137:13-30 (2005) PMID:15644464
Lin SS et al. RING1 E3 ligase localizes to plasma membrane lipid rafts to trigger FB1-induced programmed cell death in Arabidopsis. Plant J 56:550-61 (2008) PMID:18643987
